Organism: Mus musculus
Source: MouseCyc (gene list; steps from MetaCyc)

Genes (9): Mgam, Pgm5, Pgm3, Pgm2, Pgm2l1, Pgm1, Pygl, Pygm, Pygb

Pathway name: glycogen degradation III

Identifier: PWY-5767
